Lce1g (MGI:MGI:1913445)
Organism: Mus musculus
Type: Gene Ontology causal activity model

Annotated activities:
- Lce1g has protein binding [physical interaction: PMID 11591653]
- Lce1g has protein binding; input Lce1a2 [physical interaction: PMID 11591653]